Curated chemical-gene interactions, Comparative Toxicogenomics Database
Organism: Macaca mulatta

The compound results in increased expression of mRNA:
- ALCAM, ANXA1, APRG1, COL1A1, COMP, ECRG4, GREM1, LIPG, LUM, MET, MMP2, TGM4, TNFSF15, WNT5A (PMID 20067830)

The compound results in decreased expression of mRNA:
- ARHGEF18, FOXC1, PENK, PRDM5, RELB, TFF3 (PMID 20067830)

The compound results in decreased expression of protein:
- CDK1, CDKN1A, TP53 (PMID 9707505)

The compound results in increased expression of protein:
- CDK4, HRAS (PMID 9707505)

The compound results in decreased activity of protein:
- EGFR, SP1 (PMID 9707505)

The compound affects the expression of mRNA:
- SRD5A1, TGFB1 (PMID 20067830)

The compound results in increased activity of protein:
- MAPK1 (PMID 9707505)

Interactions in context:
- AHR protein promotes the reaction [the compound results in increased activity of CSK protein] (PMID 9707505)
- [alpha-naphthoflavone results in decreased activity of AHR protein] inhibits the reaction [the compound results in increased activity of CSK protein] (PMID 9707505)
- geldanamycin inhibits the reaction [AHR protein promotes the reaction [the compound results in increased activity of CSK protein]] (PMID 9707505)
- the compound promotes the reaction [CSK protein binds to AHR protein] (PMID 9707505)
- the compound results in increased expression of and results in increased activity of CSK protein (PMID 9707505)

Compound: Tetrachlorodibenzodioxin (MeSH D013749)
